Reaction: H2O + L-Isoleucyl-L-asparagine <-> NH3 + L-Isoleucyl-L-aspartate (SABIO-RK)
MetaNetX Reaction: MNXR130704

Saccharomyces cerevisiae: asparaginase (EC 3.5.1.1).
  H2O + L-Isoleucyl-L-asparagine => L-Isoleucyl-L-aspartate + NH3; pH 7, 25 °C; Km(L-Isoleucyl-L-asparagine) 5e-05 to 7e-05 M, Vmax 0.001117 mol s^-1 g^-1
Saccharomyces cerevisiae: asparaginase (EC 3.5.1.1), ASP3-1 (P0CZ17). Source: Characterization of two forms of asparaginase in Saccharomyces cerevisiae (PMID 342521).
  L-Isoleucyl-L-asparagine + H2O => L-Isoleucyl-L-aspartate + NH3; rate law Michaelis-Menten; pH 7, 25 °C; Km(L-Isoleucyl-L-asparagine) 5.5e-05 to 7e-05 M, Vmax 0.001117 mol s^-1 g^-1